tryptoquivaline
Mus musculus, Comparative Toxicogenomics Database, MeSH C010522

Interactions in context:
- tryptoquivaline inhibits the reaction [ABCG2 protein affects the transport of 2-(1H-indazol-4-yl)-6-(4-methanesulfonylpiperazin-1-ylmethyl)-4-morpholin-4-ylthieno(3,2-d)pyrimidine] (PMID 20522663)
